ZMIZ2 (zinc finger MIZ-type containing 2)
Homo sapiens, CollecTRI2

Regulator class: transcription cofactor
Content: signed links from curated resources and from text mining of abstracts (ExTRI2); counts in brackets are statements of an increase or a decrease

Activated targets (5):
- DHX38 (DEAH-box helicase 38): ExTRI2; PMID 35101047
- E2F4 (E2F transcription factor 4): ExTRI2; PMID 35101047
- CCL5 (C-C motif chemokine ligand 5): ExTRI2; PMID 35101047
- AR (androgen receptor): ExTRI2 (3 up, 0 down); PMID 20159969, 16051670
- MCM3 (minichromosome maintenance complex component 3): ExTRI2; PMID 35101047

Targets with no sign in the literature, given a positive sign by the database's default rules (1):
- AXIN2 (axin 2): ExTRI2; PMID 24174533
